MNXR161059: Phospholipid: diacylglycerol acyltransferase (22:6(4Z,7Z,10Z,13Z,16Z,19Z)/20:5(5Z,8Z,11Z,14Z,17Z)/20:4(5Z,8Z,11Z,14Z))

Reaction: 1,2-Diacyl-sn-glycerol(22:6(4Z,7Z,10Z,13Z,16Z,19Z)/20:5(5Z,8Z,11Z,14Z,17Z)) + Phosphatidylcholine(22:6(4Z,7Z,10Z,13Z,16Z,19Z)/20:4(5Z,8Z,11Z,14Z)) = 1-22:6(4Z,7Z,10Z,13Z,16Z,19Z)-2-lysophosphatidylcholine + Triacylglycerol (22:6(4Z,7Z,10Z,13Z,16Z,19Z)/20:5(5Z,8Z,11Z,14Z,17Z)/20:4(5Z,8Z,11Z,14Z))
Not balanced or not checked.

The same reaction in each source database:
- BiGG PLDAGAT_DHA_EPA_ARA_PC_8_c (Phospholipid: diacylglycerol acyltransferase (22:6(4Z,7Z,10Z,13Z,16Z,19Z)/20:5(5Z,8Z,11Z,14Z,17Z)/20:4(5Z,8Z,11Z,14Z))): 1-22:6(4Z,7Z,10Z,13Z,16Z,19Z)-2-lysophosphatidylcholine + Triacylglycerol (22:6(4Z,7Z,10Z,13Z,16Z,19Z)/20:5(5Z,8Z,11Z,14Z,17Z)/20:4(5Z,8Z,11Z,14Z)) = 1,2-Diacyl-sn-glycerol(22:6(4Z,7Z,10Z,13Z,16Z,19Z)/20:5(5Z,8Z,11Z,14Z,17Z)) + Phosphatidylcholine(22:6(4Z,7Z,10Z,13Z,16Z,19Z)/20:4(5Z,8Z,11Z,14Z))
